Fatty acid biosynthesis     (nonadecenoic acid; c19:1) in Acinetobacter baumannii AYE
Subsystem of iCN718, a genome-scale metabolic model of Acinetobacter baumannii AYE. It holds 1 reaction and 8 genes.

reaction | equation | compartment | EC | gene rule | PMID
NONEACP | 8 Malonyl-[acyl-carrier protein] + 15 NADPH + Propanoyl-ACP → 8 Acyl carrier protein + 8 CO2 + 15 NADP+ + Nonadecenoyl-ACP | cytosol | - | ABAYE_RS07935 or ABAYE_RS08850 or ABAYE_RS11380 or (ABAYE_RS14915 and ABAYE_RS16180 and ABAYE_RS14690 and ABAYE_RS12850 and ABAYE_RS08270) | -

Genes: ABAYE_RS07935, ABAYE_RS08850, ABAYE_RS11380, ABAYE_RS14915, ABAYE_RS16180, ABAYE_RS14690, ABAYE_RS12850, ABAYE_RS08270